Organism: Homo sapiens

Regulation collected from pathway and interaction resources:
CSNK2B (Casein kinase II subunit beta) activates [this gene product] [HINT, HPRD, HPRD-phos, Lit-BM-17, PhosphoSite, SIGNOR, SPIKE, iPTMnet, phosphoELM; PMID 10512750, 11710515, 12748192, 12470599, 16713569]
CUL1 (Cullin-1) activates [this gene product] [BioGRID, HINT, HPRD, SIGNOR, SPIKE; PMID 11506706, 10230407, 19250909, 10851089, 16189514]
CSNK2A1 (Casein kinase II subunit alpha) activates [this gene product] [HINT, HPRD, PhosphoPoint, PhosphoSite, RLIMS-P, SIGNOR, Wang, iPTMnet, phosphoELM; PMID 10512750, 12470599, 12748192, 16874460]
BIRC6+RPS27A complex activates [this gene product] [SIGNOR; PMID 34199813]
BIRC6+UBA52 complex activates [this gene product] [SIGNOR; PMID 34199813]
BIRC6+UBB complex activates [this gene product] [SIGNOR; PMID 34199813]
BIRC6+UBC complex activates [this gene product] [SIGNOR; PMID 34199813]
CSNK2A2 (Casein kinase II subunit alpha') acts on [this gene product] [HPRD, PhosphoPoint, PhosphoSite, phosphoELM; PMID 12748192]
RPS27A+UBE2A complex activates [this gene product] [SIGNOR; PMID 34199813]
RPS27A+UBE2B complex activates [this gene product] [SIGNOR; PMID 34199813]
RPS27A+UBE2C complex activates [this gene product] [SIGNOR; PMID 34199813]
RPS27A+UBE2D1 complex activates [this gene product] [SIGNOR; PMID 34199813]
RPS27A+UBE2D2 complex activates [this gene product] [SIGNOR; PMID 34199813]
RPS27A+UBE2D3 complex activates [this gene product] [SIGNOR; PMID 34199813]
RPS27A+UBE2D4 complex activates [this gene product] [SIGNOR; PMID 34199813]
RPS27A+UBE2E1 complex activates [this gene product] [SIGNOR; PMID 34199813]
RPS27A+UBE2E2 complex activates [this gene product] [SIGNOR; PMID 34199813]
RPS27A+UBE2E3 complex activates [this gene product] [SIGNOR; PMID 34199813]
RPS27A+UBE2G1 complex activates [this gene product] [SIGNOR; PMID 34199813]
RPS27A+UBE2G2 complex activates [this gene product] [SIGNOR; PMID 34199813]
RPS27A+UBE2H complex activates [this gene product] [SIGNOR; PMID 34199813]
RPS27A+UBE2I complex activates [this gene product] [SIGNOR; PMID 34199813]
RPS27A+UBE2J1 complex activates [this gene product] [SIGNOR; PMID 34199813]
RPS27A+UBE2J2 complex activates [this gene product] [SIGNOR; PMID 34199813]
RPS27A+UBE2K complex activates [this gene product] [SIGNOR; PMID 34199813]
RPS27A+UBE2L3 complex activates [this gene product] [SIGNOR; PMID 34199813]
RPS27A+UBE2L5 complex activates [this gene product] [SIGNOR; PMID 34199813]
RPS27A+UBE2L6 complex activates [this gene product] [SIGNOR; PMID 34199813]
RPS27A+UBE2M complex activates [this gene product] [SIGNOR; PMID 34199813]
RPS27A+UBE2N complex activates [this gene product] [SIGNOR; PMID 34199813]
RPS27A+UBE2NL complex activates [this gene product] [SIGNOR; PMID 34199813]
RPS27A+UBE2Q1 complex activates [this gene product] [SIGNOR; PMID 34199813]
RPS27A+UBE2Q2 complex activates [this gene product] [SIGNOR; PMID 34199813]
RPS27A+UBE2R2 complex activates [this gene product] [SIGNOR; PMID 34199813]
RPS27A+UBE2S complex activates [this gene product] [SIGNOR; PMID 34199813]
RPS27A+UBE2T complex activates [this gene product] [SIGNOR; PMID 34199813]
RPS27A+UBE2U complex activates [this gene product] [SIGNOR; PMID 34199813]
RPS27A+UBE2V1 complex activates [this gene product] [SIGNOR; PMID 34199813]
RPS27A+UBE2V2 complex activates [this gene product] [SIGNOR; PMID 34199813]
RPS27A+UBE2W complex activates [this gene product] [SIGNOR; PMID 34199813]
RPS27A+UBE2Z complex activates [this gene product] [SIGNOR; PMID 34199813]
UBA52+UBE2A complex activates [this gene product] [SIGNOR; PMID 34199813]
UBA52+UBE2B complex activates [this gene product] [SIGNOR; PMID 34199813]
UBA52+UBE2C complex activates [this gene product] [SIGNOR; PMID 34199813]
UBA52+UBE2D1 complex activates [this gene product] [SIGNOR; PMID 34199813]
UBA52+UBE2D2 complex activates [this gene product] [SIGNOR; PMID 34199813]
UBA52+UBE2D3 complex activates [this gene product] [SIGNOR; PMID 34199813]
UBA52+UBE2D4 complex activates [this gene product] [SIGNOR; PMID 34199813]
UBA52+UBE2E1 complex activates [this gene product] [SIGNOR; PMID 34199813]
UBA52+UBE2E2 complex activates [this gene product] [SIGNOR; PMID 34199813]
UBA52+UBE2E3 complex activates [this gene product] [SIGNOR; PMID 34199813]
UBA52+UBE2G1 complex activates [this gene product] [SIGNOR; PMID 34199813]
UBA52+UBE2G2 complex activates [this gene product] [SIGNOR; PMID 34199813]
UBA52+UBE2H complex activates [this gene product] [SIGNOR; PMID 34199813]
UBA52+UBE2I complex activates [this gene product] [SIGNOR; PMID 34199813]
UBA52+UBE2J1 complex activates [this gene product] [SIGNOR; PMID 34199813]
UBA52+UBE2J2 complex activates [this gene product] [SIGNOR; PMID 34199813]
UBA52+UBE2K complex activates [this gene product] [SIGNOR; PMID 34199813]
UBA52+UBE2L3 complex activates [this gene product] [SIGNOR; PMID 34199813]
UBA52+UBE2L5 complex activates [this gene product] [SIGNOR; PMID 34199813]
UBA52+UBE2L6 complex activates [this gene product] [SIGNOR; PMID 34199813]
UBA52+UBE2M complex activates [this gene product] [SIGNOR; PMID 34199813]
UBA52+UBE2N complex activates [this gene product] [SIGNOR; PMID 34199813]
UBA52+UBE2NL complex activates [this gene product] [SIGNOR; PMID 34199813]
UBA52+UBE2Q1 complex activates [this gene product] [SIGNOR; PMID 34199813]
UBA52+UBE2Q2 complex activates [this gene product] [SIGNOR; PMID 34199813]
UBA52+UBE2R2 complex activates [this gene product] [SIGNOR; PMID 34199813]
UBA52+UBE2S complex activates [this gene product] [SIGNOR; PMID 34199813]
UBA52+UBE2T complex activates [this gene product] [SIGNOR; PMID 34199813]
UBA52+UBE2U complex activates [this gene product] [SIGNOR; PMID 34199813]
UBA52+UBE2V1 complex activates [this gene product] [SIGNOR; PMID 34199813]
UBA52+UBE2V2 complex activates [this gene product] [SIGNOR; PMID 34199813]
UBA52+UBE2W complex activates [this gene product] [SIGNOR; PMID 34199813]
UBA52+UBE2Z complex activates [this gene product] [SIGNOR; PMID 34199813]
UBB+UBE2A complex activates [this gene product] [SIGNOR; PMID 34199813]
UBB+UBE2B complex activates [this gene product] [SIGNOR; PMID 34199813]
UBB+UBE2C complex activates [this gene product] [SIGNOR; PMID 34199813]
UBB+UBE2D1 complex activates [this gene product] [SIGNOR; PMID 34199813]
UBB+UBE2D2 complex activates [this gene product] [SIGNOR; PMID 34199813]
UBB+UBE2D3 complex activates [this gene product] [SIGNOR; PMID 34199813]
UBB+UBE2D4 complex activates [this gene product] [SIGNOR; PMID 34199813]
UBB+UBE2E1 complex activates [this gene product] [SIGNOR; PMID 34199813]
UBB+UBE2E2 complex activates [this gene product] [SIGNOR; PMID 34199813]
UBB+UBE2E3 complex activates [this gene product] [SIGNOR; PMID 34199813]
UBB+UBE2G1 complex activates [this gene product] [SIGNOR; PMID 34199813]
UBB+UBE2G2 complex activates [this gene product] [SIGNOR; PMID 34199813]
UBB+UBE2H complex activates [this gene product] [SIGNOR; PMID 34199813]
UBB+UBE2I complex activates [this gene product] [SIGNOR; PMID 34199813]
UBB+UBE2J1 complex activates [this gene product] [SIGNOR; PMID 34199813]
UBB+UBE2J2 complex activates [this gene product] [SIGNOR; PMID 34199813]
UBB+UBE2K complex activates [this gene product] [SIGNOR; PMID 34199813]
UBB+UBE2L3 complex activates [this gene product] [SIGNOR; PMID 34199813]
UBB+UBE2L5 complex activates [this gene product] [SIGNOR; PMID 34199813]
UBB+UBE2L6 complex activates [this gene product] [SIGNOR; PMID 34199813]
UBB+UBE2M complex activates [this gene product] [SIGNOR; PMID 34199813]
UBB+UBE2N complex activates [this gene product] [SIGNOR; PMID 34199813]
UBB+UBE2NL complex activates [this gene product] [SIGNOR; PMID 34199813]
UBB+UBE2Q1 complex activates [this gene product] [SIGNOR; PMID 34199813]
UBB+UBE2Q2 complex activates [this gene product] [SIGNOR; PMID 34199813]
UBB+UBE2R2 complex activates [this gene product] [SIGNOR; PMID 34199813]
UBB+UBE2S complex activates [this gene product] [SIGNOR; PMID 34199813]
UBB+UBE2T complex activates [this gene product] [SIGNOR; PMID 34199813]
UBB+UBE2U complex activates [this gene product] [SIGNOR; PMID 34199813]
UBB+UBE2V1 complex activates [this gene product] [SIGNOR; PMID 34199813]
UBB+UBE2V2 complex activates [this gene product] [SIGNOR; PMID 34199813]
UBB+UBE2W complex activates [this gene product] [SIGNOR; PMID 34199813]
UBB+UBE2Z complex activates [this gene product] [SIGNOR; PMID 34199813]
UBC+UBE2A complex activates [this gene product] [SIGNOR; PMID 34199813]
UBC+UBE2B complex activates [this gene product] [SIGNOR; PMID 34199813]
UBC+UBE2C complex activates [this gene product] [SIGNOR; PMID 34199813]
UBC+UBE2D1 complex activates [this gene product] [SIGNOR; PMID 34199813]
UBC+UBE2D2 complex activates [this gene product] [SIGNOR; PMID 34199813]
UBC+UBE2D3 complex activates [this gene product] [SIGNOR; PMID 34199813]
UBC+UBE2D4 complex activates [this gene product] [SIGNOR; PMID 34199813]
UBC+UBE2E1 complex activates [this gene product] [SIGNOR; PMID 34199813]
UBC+UBE2E2 complex activates [this gene product] [SIGNOR; PMID 34199813]
UBC+UBE2E3 complex activates [this gene product] [SIGNOR; PMID 34199813]
UBC+UBE2G1 complex activates [this gene product] [SIGNOR; PMID 34199813]
UBC+UBE2G2 complex activates [this gene product] [SIGNOR; PMID 34199813]
UBC+UBE2H complex activates [this gene product] [SIGNOR; PMID 34199813]
UBC+UBE2I complex activates [this gene product] [SIGNOR; PMID 34199813]
UBC+UBE2J1 complex activates [this gene product] [SIGNOR; PMID 34199813]
UBC+UBE2J2 complex activates [this gene product] [SIGNOR; PMID 34199813]
UBC+UBE2K complex activates [this gene product] [SIGNOR; PMID 34199813]
UBC+UBE2L3 complex activates [this gene product] [SIGNOR; PMID 34199813]
UBC+UBE2L5 complex activates [this gene product] [SIGNOR; PMID 34199813]
UBC+UBE2L6 complex activates [this gene product] [SIGNOR; PMID 34199813]
UBC+UBE2M complex activates [this gene product] [SIGNOR; PMID 34199813]
UBC+UBE2N complex activates [this gene product] [SIGNOR; PMID 34199813]
UBC+UBE2NL complex activates [this gene product] [SIGNOR; PMID 34199813]
UBC+UBE2Q1 complex activates [this gene product] [SIGNOR; PMID 34199813]
UBC+UBE2Q2 complex activates [this gene product] [SIGNOR; PMID 34199813]
UBC+UBE2R2 complex activates [this gene product] [SIGNOR; PMID 34199813]
UBC+UBE2S complex activates [this gene product] [SIGNOR; PMID 34199813]
UBC+UBE2T complex activates [this gene product] [SIGNOR; PMID 34199813]
UBC+UBE2U complex activates [this gene product] [SIGNOR; PMID 34199813]
UBC+UBE2V1 complex activates [this gene product] [SIGNOR; PMID 34199813]
UBC+UBE2V2 complex activates [this gene product] [SIGNOR; PMID 34199813]
UBC+UBE2W complex activates [this gene product] [SIGNOR; PMID 34199813]
UBC+UBE2Z complex activates [this gene product] [SIGNOR; PMID 34199813]
AR (Androgen receptor) regulates transcription of [this gene product] [HTRIdb; PMID 20610535]
E2F4 (Transcription factor E2F4) regulates transcription of [this gene product] [HTRIdb; PMID 17531812]
FOXP3 (Forkhead box protein P3) regulates transcription of [this gene product] [HTRIdb; PMID 20554955]
NR4A1 (Nuclear receptor subfamily 4immunitygroup A member 1) represses transcription of [this gene product] [TRRUST, DoRothEA confidence D; PMID 22159226]
Transcription factors without a cited paper, each regulates transcription of [this gene product]: HIF1A [TFe, DoRothEA confidence A]
Phosphorylation at Thr10 by CSNK2A1 [HPRD, KEA, PhosphoSite, RLIMS-P, SIGNOR, phosphoELM; PMID 12748192]; CSNK2B [HPRD, KEA, PhosphoSite, SIGNOR, phosphoELM; PMID 12748192]; CSNK2A2 [HPRD, KEA, PhosphoSite, phosphoELM; PMID 12748192]
Binding partners, no direction known: ASB1 [HINT, IntAct, SPIKE; PMID 16325183, 33961781]; ASB2 [DOMINO, SPIKE; PMID 16325183]; ASB6 [HINT, IntAct, SPIKE; PMID 16325183, 33961781]; ASB7 [HINT, IntAct, SPIKE; PMID 16325183, 33961781]; BTRC [HINT, InnateDB; PMID 17217622, 27910872]; CASP7 [HPRD, SPIKE; PMID 10082581, 16189514]; CUL2 [HINT, HPRD, Lit-BM-17, SPIKE; PMID 10230407, 19250909, 16189514]; CUL4A [HINT, Lit-BM-17, SPIKE; PMID 10230407, 19250909, 33961781, 16189514]; CUL5 [HINT, HPRD, HuRI, IntAct; PMID 10230407, 19250909, 23333304, 24076655, 24438103, 25505247, 25912140, 27591266, 29958295, 32145688, 32513959, 33961781, 34518685, 35982156, 36253371, 21516116, 25416956, 32296183]; IKBKG [InnateDB, Lit-BM-17; PMID 20098747]; ITM2C [HPRD, SPIKE; PMID 16189514]; LRRC41 [HINT, InnateDB; PMID 15601820, 33961781]; SOCS3 [HINT, InnateDB; PMID 15601820, 24438103]; SPSB2 [HINT, InnateDB; PMID 15601820, 33961781]; UBE2D1 [HINT, Lit-BM-17, SPIKE; PMID 18799729, 19037258, 20603330, 21737450, 24044920, 24438103, 27697924, 28453520, 31387940, 33511555, 19549727]; UBE2D2 [BioGRID, HINT, Lit-BM-17, SPIKE; PMID 37432316, 24438103, 36395886, 36608670, 19549727]; UBE2F [HINT, Lit-BM-17; PMID 19250909, 23300442, 25912140, 27591266, 29958295, 34518685, 35982156, 36253371]; WSB1 [HINT, InnateDB; PMID 15601820, 33961781]

Intercellular roles and location: intracellular

Target: RNF7
Identifier: Q9UBF6
Protein name: RING-box protein 2